Curated lipid reactions of one Homo sapiens enzyme (SwissLipids):

- 1-octadecanoyl-2-(5Z,8Z,11Z,14Z-eicosatetraenoyl)-sn-glycero-3-phospho-1D-myo-inositol-4-phosphate + ATP => ADP + 1-octadecanoyl-2-(5Z,8Z,11Z,14Z-eicosatetraenoyl)-sn-glycero-3-phospho-1D-myo-inositol-4,5-bisphosphate + H+ [RHEA:40364]
- 1-octadecanoyl-2-(9Z-octadecenoyl)-sn-glycero-3-phospho-1D-myo-inositol-4-phosphate + ATP => ADP + 1-octadecanoyl-2-(9Z-octadecenoyl)-sn-glycero-3-phospho-1D-myo-inositol-4,5-bisphosphate + H+ [RHEA:40368]
- ATP + 1-octadecanoyl-2-(9Z-octadecenoyl)-sn-glycero-3-phospho-1D-myo-inositol => ADP + H+ + 1-octadecanoyl-2-(9Z-octadecenoyl)-sn-glycero-3-phospho-1D-myo-inositol-5-phosphate [RHEA:40380]
- 1-octadecanoyl-2-(9Z,12Z-octadecadienoyl)-sn-glycero-3-phospho-1D-myo-inositol + ATP => H+ + ADP + 1-octadecanoyl-2-(9Z,12Z-octadecadienoyl)-sn-glycero-3-phospho-1D-myo-inositol-5-phosphate [RHEA:40384]
- 1-octadecanoyl-2-(5Z,8Z,11Z,14Z-eicosatetraenoyl)-sn-glycero-3-phospho-1D-myo-inositol + ATP => ADP + 1-octadecanoyl-2-(5Z,8Z,11Z,14Z-eicosatetraenoyl)-sn-glycero-3-phospho-1D-myo-inositol-5-phosphate + H+ [RHEA:40376]
- 1,2-di-(9Z,12Z-octadecadienoyl)-sn-glycero-3-phospho-1D-myo-inositol + ATP => 1,2-di-(9Z,12Z-octadecadienoyl)-sn-glycero-3-phospho-1D-myo-inositol-5-phosphate + H+ + ADP [RHEA:40388]

The entry described above is PIP5K1C (Phosphatidylinositol 4-phosphate 5-kinase type-1 gamma, O60331, 4), Homo sapiens.